Equation: 21-hydroxyprogesterone + reduced [NADPH--hemoprotein reductase] + O2 = 11alpha-hydroxycorticosterone + oxidized [NADPH--hemoprotein reductase] + H2O + H(+)
Left side:
- 21-hydroxyprogesterone [11-deoxycorticosterone]: CHEBI:16973; formula C21H30O3, charge 0; SMILES C[C@]12CC[C@H]3[C@@H](CCC4=CC(=O)CC[C@@]43C)[C@@H]1CC[C@@H]2C(=O)CO
- reduced [NADPH--hemoprotein reductase]: GENERIC:11964; reactive part FMNH2 (CHEBI:57618)
- O2 [dioxygen]: CHEBI:15379; formula O2, charge 0; SMILES O=O
Right side:
- 11alpha-hydroxycorticosterone [11α-hydroxycorticosterone]: CHEBI:235402; formula C21H30O4, charge 0; SMILES C[C@]12C[C@@H](O)[C@H]3[C@@H](CCC4=CC(=O)CC[C@@]43C)[C@@H]1CC[C@@H]2C(=O)CO
- oxidized [NADPH--hemoprotein reductase]: GENERIC:11965; reactive part FMN (CHEBI:58210)
- H2O [water]: CHEBI:15377; formula H2O, charge 0; SMILES O
- H(+) [hydron]: CHEBI:15378; formula H, charge 1; SMILES [H+]
Reaction SMILES (left to right): [H][C@@]12CCC3=CC(=O)CC[C@]3(C)[C@@]1([H])CC[C@@]1(C)[C@@]2([H])CC[C@]1([H])C(=O)CO.CC1=C(C)C=C2C(=C1)NC1=C(NC(=O)NC1=O)N2C[C@H](O)[C@H](O)[C@H](O)COP(=O)([O-])[O-].O=O>>[H][C@@]12CC[C@]([H])(C(=O)CO)[C@@]1(C)C[C@@H](O)[C@@]1([H])[C@@]2([H])CCC2=CC(=O)CC[C@@]21C.CC1=C(C)C=C2C(=C1)/N=C1/C(=O)[N-]C(=O)N=C1N2C[C@H](O)[C@H](O)[C@H](O)COP(=O)([O-])[O-].[H]O[H].[H+]
Status: approved, chemically balanced.
Specific form of: a steroid + reduced [NADPH--hemoprotein reductase] + O2 = a 11alpha-hydroxy steroid + oxidized [NADPH--hemoprotein reductase] + H2O + H(+) (RHEA:86087)

Literature: PMID:20850485

Enzyme classification: EC 1.14.14.197, progesterone 11alpha-monooxygenase
Rhea entry RHEA:86135.
